Organism: Homo sapiens

Regulation collected from pathway and interaction resources:
1. AR (Androgen receptor) regulates transcription of [this gene product] [HTRIdb; PMID 20610535]
2. Binding partners, no direction known: PPP1CC [HINT, Lit-BM-17; PMID 23080069, 33961781, 26186194]

Intercellular roles and location: intracellular

Target: KCTD20
Identifier: Q7Z5Y7
Protein name: BTB/POZ domain-containing protein KCTD20